Reaction class: C1y-C5a:N1y+*-*+O5a:C1x+C8y-C1b+C8y; N1y-N1b:C1y-*:C1a+C1x-C1a+C1b
KEGG reaction class RC00875 (atom-type changes at the reaction centre, the different atoms and the matched atoms)

Substrate-product pairs:
- (S)-6-Hydroxynicotine / 6-Hydroxypseudooxynicotine
- 6-Hydroxypseudooxynicotine / (R)-6-Hydroxynicotine

Reactions:
- (S)-6-Hydroxynicotine + H2O + Oxygen <=> 6-Hydroxypseudooxynicotine + Hydrogen peroxide (R03202)
- (R)-6-Hydroxynicotine + H2O + Oxygen <=> 6-Hydroxypseudooxynicotine + Hydrogen peroxide (R07170)

Orthologs:
- (S)-6-hydroxynicotine oxidase [EC:1.5.3.5] (K19826)
- (R)-6-hydroxynicotine oxidase [EC:1.5.3.6] (K19890)
